Data on one enzyme class from the literature (BRENDA) (part 14 of 15)
Reaction: 2 L-arginine + 2 NADPH + 2 H+ + 2 O2 = 2 Nomega-hydroxy-L-arginine + 2 NADP+ + 2 H2O

Storage:
- -70°C, with 20% v/v glycerol at least 4 weeks stable; Sus scrofa [Mayer 1990]
- -80°C, diluted preparation stable overnight; Mus musculus [Stuehr 1991a]
- -80°C, stable overnight in 50% v/v glycerol; Mus musculus [Hevel 1991]
- -85°C, 50 mM Tris (pH 7.4) with 10% (v/v) glycerol, 100 mM NaCl, 0.2 mM L-arginine, 0.0002 mM 5,6,7,8-tetrahydro-L-biopterin, 0.02 mM dithiothreitol, and 1 mM 2',3'-AMP (mixed isomers), up to 1 month, no detectable loss of catalytic activity; Bos taurus [Tran 2008]
- 0°C, crude, t1/2: 2 days, purified t1/2: 2 h, with 1 mg/ml bovine serum albumin and 20% v/v glycerol as stabilizing agents, t1/2: 7 days; Rattus norvegicus [Bredt 1990]
- 4°C, 6 h stable; Mus musculus [Stuehr 1991a]
- 4°C, crude, stable for at least 24 h; Rattus norvegicus [Yui 1991a, Yui 1991b]
- 4°C, in the presence of one or more cytosolic factors at least 24 h stable; Rattus norvegicus [Kosuga 1990]
- 4°C, purified, t1/2: 3 h at pH 7.4; Rattus norvegicus [Yui 1991b, Kosuga 1990]
- 4°C, purified, t1/2: 6 h at pH 7.4; Rattus norvegicus [Yui 1991a]
- 4°C, t1/2: 2 h; Mus musculus [Hevel 1991]
- 4°C, unstable; Sus scrofa [Mayer 1990]

Crystal structure:
- in complex with inhibitor AR; Homo sapiens, Mus musculus, Rattus norvegicus [Fedorov 2004]
- orthorhombic crystals from NOS oxygenase domain lacking the N-terminal 114 residues, preparation in presence of imidazole, structure analysis via x-ray diffraction, also with bound inhibitor N-[(1,3-benzodioxol-5-yl)methyl]-1-[2-(1H-imidazol-1-yl)pyrimidin-4-yl]-4-(methoxycarbonyl)-piperazine-2-acetamide; Mus musculus [McMillan 2000]
- sitting drop vapor diffusion method; Homo sapiens [Igarashi 2009]
- x-ray crystal structure of the heme-binding domains of neuronal wild-type and mutant with deletion in the heme-binding domain; Mus musculus [Iwasaki 1999]

Cloning:
- bacterial NOS, phylogenetic tree, functional expression in Escherichia coli; Bacillus subtilis, Bacillus anthracis [Gusarov 2008]
- cell-specific gene regulation mechanism of the endothelial isozyme in the vascular endothelium involving endothelial-specific promoter, binding sites for AP-1, high affinity Sp1-binding sites and GATA promoter sites, and several, e.g. octameric, transcriptional regulators, epigenetic regulatory mechanisms in vascular endothelial cell-specific gene expression, overview, the cell-specific chromatin structure regulates transcription, and transcription factors, e.g. Sp1, AP-1, GATA-2, and octamer KLF, regulate transcription via chromatin-remodeling activity, overlapping cis antisense gene, endothelial-specific genetic regulation model, overview; Homo sapiens [Fish 2006]
- co-expression of the enzyme and Vac14 as GST- or His-tagged proteins in Escherichia colis train BL21, expression of Vac14 as FLAG-tagged protein in HEK-293T cells; Homo sapiens [Lemaire 2006]
- DNA and amino acid sequence determination and analysis, functional expression of the C-terminally His6-tagged soluble enzyme in Escherichia coli strain BL21 (DE3), sequence alignment and comparative modeling; Bacillus anthracis [Midha 2005]
- endothelial enzyme expressed in Pichia pastoris using a highly inducible alcohol oxidase promoter PAOX1; Homo sapiens [Leber 1999]
- eNOS and iNOS expression analysis; Rattus norvegicus [Tirapelli 2008]
- expressed in Escherichia coli BL21(DE3) cells; Bos taurus, Homo sapiens [Tran 2008, Igarashi 2009]
- expressed in HEK-293 cells; Rattus norvegicus [Kim 2008]
- expressed in SH-SY5Y cells; Homo sapiens [Aquilano 2008]
- expression in Escherichia coli; Rattus norvegicus [Dai 2017]
- expression in Escherichia coli strain BL21(DE3); Bacillus subtilis [Wang 2007b]
- expression in Escherichia coli, coexpression of calmodulin is necessary; Mus musculus [Rusche 1998]
- expression in HEK-293T cell; Rattus norvegicus [Watanabe 2011]
- expression in HUVE cells, vascular smooth muscle cells, and in HeLa cells, DNA methylation of proximal promoter sequences of eNOS promoter-beta-Gal fusion contructs in trangenic mice is not essential for cell-specific expression, endothelial cells are highly enriched in acetylated H3 and acetylated H4 at the eNOS promoter altering the promoter function and expression; Homo sapiens [Fish 2005]
- expression of endothelial isoform III in Spodoptera frugiperda cells via baculovirus infection; Bos taurus [Wever 1997]
- expression of endothelial isoform in human embryonic kidney cells; Bos taurus [Presta 1997]
- expression of eNOS in Escherichia coli; Rattus norvegicus [Gao 2007]
- expression of GST-tagged splicing variants alpha and beta in HEK 293 cells; Rattus norvegicus [Langnaese 2007]
- expression of His-tagged and GST-tagged truncated nNOS, comprising residues 1-198, in Escherichia coli; Mus musculus [Langnaese 2007]
- expression of His-tagged dNOS in Escherichia coli; Drosophila melanogaster [Ray 2007a]
- expression of His-tagged NOS oxygenase domain lacking the N-terminal 114 residues in Escherichia coli; Mus musculus [McMillan 2000]
- expression of His-tagged wild-type enzyme and untagged truncation mutant enzyme in Escherichia coli strain BL21(DE3); Rattus norvegicus [Tiso 2007]
- expression of neuronal isoform wild type and mutants C415H, C415A in Spodoptera frugiperda cells via baculovirus infection; Mus musculus [Richards 1996]
- expression of nNOS in Escherichia coli; Rattus norvegicus [Wei 2008]
- expression of the C-terminally His-tagged iNOS oxygenase domain, iNOSoxy, in Escherichia coli strain BL21; Mus musculus [Marechal 2007]
- expression of the oxygenase domain of inducible nitric oxide synthase in Escherichia coli; Mus musculus [Li 2007]
- gene nos1, quantitative reverse-transcription PCR enzyme expression analysis; Rattus norvegicus [Yan 2021]
- gene nos2, recombinant expression of wild-type and mutant enzymes in HEK293 cells or Escherichia coli; Mus musculus [Yan 2020]
- inducible liver isoform is expressed in Escherichia coli with and without His-tag, requires coexpression of calmodulin; Homo sapiens [Gerber 1997]
- iNOS, DNA and amino acid sequence determination and analysis, phylogenetic analysis; Bos taurus [Widdison 2007]
- native rat neuronal NOS reductase domain (nNOSred) and the R1400E variant are expressed from plasmid pCRNNR in Escherichia coli BL21(DE3); Rattus norvegicus [Sobolewska-Stawiarz 2014]
- neuronal enzyme expressed in Spodoptera frugiperda cells via baculovirus infection; Homo sapiens [Demady 2001]
- neuronal enzyme, stable expression in HEK-293 cells; Rattus norvegicus [Xia 2006]
- neuronal wild-type and natural mutant, specifically expressed in the central nervous system, expression in Escherichia coli and in insect cells of Spodoptera frugiperda via baculovirus infection; Mus musculus [Iwasaki 1999]
- overexpression of His6-tagged bNOS in Escherichia coli strain BL21(DE3); Bacillus subtilis [Chartier 2007a]
- overexpression of wild-type endothelial enzyme and mutant endothelial enzyme S1179D in Escherichia coli; Bos taurus [Chen 2017]
- phylogenetic tree, expression of a His-tagged construct, dNOSr, comprising the dNOS reductase domain and its adjacent calmodulin binding site in Escherichia coli strain BL21; Drosophila melanogaster [Ray 2007b]
- rat brain enzyme expressed in human 293 kidney cells transfected with a vector encoding rat brain enzyme; Rattus norvegicus [Stuehr 1992, Campos 1995]
- recombinant expression of bNOS; Staphylococcus aureus [Chartier 2007a]
- stable, functional co-expression of enzyme and NMDA receptors in CHO1 cell plasma membranes, predominantly, and in the cytosol of CHO1() cells lacking postsynaptic density 95 proteins, PSD-95, expression; Cricetulus griseus [Ishii 2006]
- the oxygenase domain of iNOS with a C-terminal His6-tag is expressed in Escherichia coli; Rattus norvegicus [Sabat 2009]
- the wild type and the DELTAG810 mutant of nNOS are cloned in Escherichia coli strain DH5alpha; Rattus norvegicus [Li 2008]
- transient expression of GFP-tagged isozyme NOS1 in COS-1 cell mitochondria, N-terminally truncated GFP-tagged isozyme NOS1 is localized in the cytosol; Mus musculus [Zemojtel 2006]
- untagged nNOS dimer protein is expressed using a recombinant baculovirus/Sf9 insect cell system; Rattus norvegicus [Yokom 2014]
- wild-type endothelial enzyme is expressed in insect cells via baculovirus infection; Homo sapiens [Xia 1998]

Purification:
- 2',5'-ADP-affinity and anion exchange chromatography; Rattus norvegicus [Bredt 1990, Yui 1991b, Kosuga 1990]
- 2',5'-ADP-agarose affinity chromatography; Rattus norvegicus, Mus musculus [Stuehr 1992, Pufahl 1992, Hevel 1992, White 1992]
- affinity and size exclusion chromatography; Homo sapiens [Schmidt 1991]
- affinity chromatography; Bos taurus [Ohshima 1992]
- ammonium sulfate precipitation (30% saturation), 2',5'-ADP-affinity chromatography; Sus scrofa [Mayer 1990]
- cerebellum wild-type and recombinant brain enzyme; Rattus norvegicus [Campos 1995]
- dimeric enzyme and subunits; Mus musculus [Baek 1993, Ghosh 1995, Abu-Soud 1995]
- from interferon-gamma- and lipopolysaccharide-activated macrophage; Mus musculus [Abu-Soud 1995]
- gel filtration chromatography; Mus musculus [Stuehr 1991a]
- heterodimer; Mus musculus [Siddhanta 1996]
- inducible form from macrophage; Mus musculus [Hevel 1991]
- native enzyme from axenic amastigotes by 2',5'-ADP affinity chromatography to homogeneity; Leishmania amazonensis [Genestra 2006]
- native enzyme from platelets activated by acetylsalicylic acid, by solubilization with Triton X-100, anion exchange chromatography, and gel filtration, to homogeneity; Homo sapiens [Karmohapatra 2007]
- native enzyme from tilapia, by 2',5'-ADP affinity chromatography, ion exchange chromatography, and gel filtration; Oreochromis mossambicus x niloticus [Wang 2007a]
- native rat neuronal NOS reductase domain (nNOSred) and the R1400E variant; Rattus norvegicus [Sobolewska-Stawiarz 2014]
- Ni Sepharose column chromatography, 2',5'-ADP Sepharose column chromatography, and Superdex 200 gel filtration; Homo sapiens [Igarashi 2009]
- Ni-NTA column chromatography, gel filtration; Rattus norvegicus [Sabat 2009]
- Ni-NTA Sepharose column chromatography and 2'-5' ADP Sepharose resin column chromatography; Bos taurus [Tran 2008]
- partial; Rattus norvegicus, Mus musculus, Aplysia californica, Ovis aries [White 1992, Stuehr 1991b, Bodnarova 2005, Elyaderani 2012]
- partial, 2',5'-ADP-agarose affinity chromatography; Homo sapiens [Klatt 1992a]
- partially by mitochondria preparation; Rattus norvegicus [Calderon-Cortes 2006]
- recombinant bNOS by ammonium sulfate fractionation, anion exchange chromatography, and gel filtration; Staphylococcus aureus [Chartier 2007a]
- recombinant endothelial isoform from human embryonic kidney cells; Bos taurus [Presta 1997]
- recombinant endothelial isoform III from insect cells; Bos taurus [Wever 1997]
- recombinant eNOS from Escherichia coli by 2',5'-ADP affinity chromatography; Rattus norvegicus [Gao 2007]
- recombinant enzyme from Escherichia coli strain BL21(DE3) by nickel affinity chromatography; Bacillus subtilis [Wang 2007b]
- recombinant enzyme oxygenase domain from Escherichia coli in the absence of both Arg and tetrahydrobiopterin; Mus musculus [Li 2007]
- recombinant from Escherichia coli; Mus musculus [Rusche 1998]
- recombinant from Pichia pastoris; Homo sapiens [Leber 1999]
- recombinant His-tagged construct dNOSr from Escherichia coli strain BL21 by nickel affinity and calmodulin affinity chromatography; Drosophila melanogaster [Ray 2007b]
- recombinant His-tagged dNOS from Escherichia coli by nickel affinity and anion exchange chromatography in the presence of L-Arg and H4B; Drosophila melanogaster [Ray 2007a]
- recombinant His-tagged or GST-tagged truncated nNOS, comprising residues 1-198, from Escherichia coli by nickel affinity or glutathione affinity chromatography, respectively; Mus musculus [Langnaese 2007]
- recombinant His-tagged wild-type enzyme from Escherichia coli strain BL21(DE3) by nickel affinity chromatography, recombinant truncation mutant from Escherichia coli strain BL21(DE3) by sequential 2',5'-ADP and calmodulin affinity chromatography; Rattus norvegicus [Tiso 2007]
- recombinant His6-tagged bNOS from Escherichia coli strain BL21(DE3) by ammonium sulfate fractionation, anion exchange chromatography, and gel filtration; Bacillus subtilis [Chartier 2007a]
- recombinant His6-tagged soluble enzyme from Escherichia coli strain BL21 (DE3) by nickel affinity chromatography; Bacillus anthracis [Midha 2005]
- recombinant neuronal enzyme from HEK-293 cells by 2',5'-ADP affinity chromatography to about 90% purity; Rattus norvegicus [Xia 2006]
- recombinant nNOS from Escherichia coli in absence of tetrahydrobiopterin; Rattus norvegicus [Wei 2008]
- recombinant wild-type of inducible liver isoform from Escherichia coli with and without His-tag, requires inclusion of tetrahydrobiopterin in purification buffer; Homo sapiens [Gerber 1997]
- sequential affinity chromatography on 2',5'-ADP-agarose and calmodulin Sepharose 4B; Rattus norvegicus [Hiki 1992]
- sequential anion-exchange-, affinity chromatogaphy; Mus musculus [Hevel 1991]
- wild-type and mutants from insect cells; Mus musculus [Richards 1996]
- wild-type and natural mutant, recombinant from Escherichia coli and insect cells; Mus musculus [Iwasaki 1999]
- wild-type recombinant from insect cells; Homo sapiens [Xia 1998, Demady 2001]

Renaturation:
- refolding after treatment/equilibration with 5 M urea in presence of L-arginine and tetrahydrobiopterin; Mus musculus [Abu-Soud 1995]

Application:
- analysis (by using enzyme NADPH-d histochemistry, a marker for NOS activity, the effect of leptin on NO-producing cells in the arcuate nucleus (ARC) and paraventricular nucleus (PVN) of male Wistar rats is assessed); Rattus norvegicus [Hristov 2019]
- medicine (enzyme induces relaxation of endothelium-denuded rat aortic rings precontracted with phenylepinephrine, possible participation in pathogenesis of invasive amebiasis); Entamoeba histolytica [Hernandez-Campos 2003]
- medicine (nitric oxide synthase inhibitors, e.g. L-N(G)-nitro-arginine-methylester, may serve as an alternative adjunct with antibiotic therapy for Pseudomonas keratitis, especially for reducing ocular inflammation without affecting the antimicrobial efficacy of the antibiotic); Oryctolagus cuniculus [Er 1998]
- medicine (no evidence for altered enzyme function of mutant E298D that could explain endothelial dysfunction associated with the E298D polymorphism); Homo sapiens [Golser 2003]
- pharmacology (NO synthase can be used to gain insight into the biological role of endogenous agmatine); Homo sapiens [Demady 2001]

Enzyme: EC 1.14.13.39: nitric-oxide synthase (NADPH).

References:
[Bredt 1990] Bredt, D.S.; Snyder, S.H. Isolation of nitric oxide synthetase, a calmodulin-requiring enzyme (1990), Proc. Natl. Acad. Sci. USA, 87, 682-685.
[Stuehr 1992] Stuehr, D.J.; Ikeda-Saito, M. Spectral characterization of brain and macrophage nitric oxide synthases. Cytochrome P-450-like hemeproteins that contain a flavin semiquinone radical (1992), J. Biol. Chem., 267, 20547-20550.
[Pufahl 1992] Pufahl, R.A.; Nanjappan, P.G.; Woodard, R.W.; Marletta, M.A. Mechanistic probes of N-hydroxylation of L-arginine by the inducible nitric oxide synthase from murine macrophages (1992), Biochemistry, 31, 6822-6828.
[Klatt 1992a] Klatt, P.; Heinzel, B.; Mayer, B.; Ambach, E.; Werner-Felmayer, G.; Wachter, H.; Werner, E.R. Stimulation of human nitric oxide synthase by tetrahydrobiopterin and selective binding of the cofactor (1992), FEBS Lett., 305, 160-162.
[Hevel 1992] Hevel, J.M.; Marletta, M.A. Macrophage nitric oxide synthase: relationship between enzyme-bound tetrahydrobiopterin and synthase activity (1992), Biochemistry, 31, 7160-7165.
[White 1992] White, K.A.; Marletta, M.A. Nitric oxide synthase is a cytochrome P-450 type hemoprotein (1992), Biochemistry, 31, 6627-6631.
[Stuehr 1991a] Stuehr, D.J.; Cho, H.J.; Kwon, N.S.; Weise, M.F.; Nathan, C.F. Purification and characterization of the cytokine-induced macrophage nitric oxide synthase: an FAD- and FMN-containing flavoprotein (1991), Proc. Natl. Acad. Sci. USA, 88, 7773-7777.
[Hiki 1992] Hiki, K.; Hattori, R.; Kawai, C.; Yui, Y. Purification of insoluble nitric oxide synthase from rat cerebellum (1992), J. Biochem., 111, 556-558.
[Ohshima 1992] Ohshima, H.; Oguchi, S.; Adachi, H.; Iida, S.; Suzuki, H.; Sugimura, T.; Esumi, H. Purification of nitric oxide synthase from bovine brain: immunological characterization and tissue distribution (1992), Biochem. Biophys. Res. Commun., 183, 238-244.
[Schmidt 1991] Schmidt, H.H.H.W.; Murad, F. Purification and characterization of a human NO synthase (1991), Biochem. Biophys. Res. Commun., 181, 1372-1377.
[Hevel 1991] Hevel, J.M.; White, K.A.; Marletta, M.A. Purification of the inducible murine macrophage nitric oxide synthase. Identification as a flavoprotein (1991), J. Biol. Chem., 266, 22789-22791.
[Yui 1991a] Yui, Y.; Hattori, R.; Kosuga, K.; Eizawa, H.;Hiki, K.; Kawai, C. Purification of nitric oxide synthase from rat macrophages (1991), J. Biol. Chem., 266, 12544-12547.
[Yui 1991b] Yui, Y.; Hattori, R.; Kosuga, K.; Eizawa, H.;Hiki, K.; Ohkawa, S.; Ohnishi, K.; Terao, S.; Kawai, C. Calmodulin-independent nitric oxide synthase from rat polymorphonuclear neutrophils (1991), J. Biol. Chem., 266, 3369-3371.
[Stuehr 1991b] Stuehr, D.J.; Fasehun, O.A.; Kwon, N.S.; Gross, S.S.; Gonzalez, J.A.; Levi, R.; Nathan, C.F. Inhibition of macrophage and endothelial cell nitric oxide synthase by diphenyleneiodonium and its analogs (1991), FASEB J., 5, 98-103.
[Mayer 1990] Mayer, B.; John, M.; Böhme, E. Purification of a Ca2+/calmodulin-dependent nitric oxide synthase from porcine cerebellum. Cofactor-role of tetrahydrobiopterin (1990), FEBS Lett., 277, 215-219.
[Kosuga 1990] Kosuga, K.; Yui, Y.; Hattori, R.; Eizawa, H.;Hiki, K.; Kawai, C. Stabilizing factor(s) of nitric oxide (NO) synthetase (1990), Biochem. Biophys. Res. Commun., 172, 705-708.
[Leber 1999] Leber, A.; Hemmens, B.; Klosch, B.; Goessler, W.; Raber, G.; Mayer, B.; Schmidt, K. Characterization of recombinant human endothelial nitric-oxide synthase purified from the yeast Pichia pastoris (1999), J. Biol. Chem., 274, 37658-37664.
[Iwasaki 1999] Iwasaki, T.; Hori, H.; Hayashi, Y.; Nishino, T.; Tamura, K.; Oue, S.; Iizuka, T.; Ogura, T.; Esumi, H. Characterization of mouse nNOS2, a natural variant of neuronal nitric-oxide synthase produced in the central nervous system by selective alternative splicing (1999), J. Biol. Chem., 274, 17559-17566.
[Xia 1998] Xia, Y.; Tsai, A.L.; Berka, V.; Zweier, J.L. Superoxide generation from endothelial nitric-oxide synthase. A Ca2+/calmodulin-dependent and tetrahydrobiopterin regulatory process (1998), J. Biol. Chem., 273, 25804-25808.
[McMillan 2000] McMillan, K.; Adler, M.; Auld, D.S.; Baldwin, J.J.; Blasko, E.; Browne, L.J.; Chelsky, D.; Davey, D.; Dolle, R.E.; Eagen, K.A.; Erickson, S.; Feldman, R.I.; Glaser, C.B.; Mallari, C.; Morrissey, M.M.; Ohlmeyer, M.H.J.; Pan, G.; Parkinson, J.F.; Phillips, G.B.; Polokoff, M.A.; Sigal, N.H.; Vergona, R.; Whitlow, M.; Young, T.A.; Devlin, J.J Allosteric inhibitors of inducible nitric oxide synthase dimerization discovered via combinatorial chemistry (2000), Proc. Natl. Acad. Sci. USA, 97, 1506-1511.
[Campos 1995] Campos, K.L.; Giovanelli, J.; Kaufman, S. Characteristics of the nitric oxide synthase-catalyzed conversion of arginine to N-hydroxyarginine, the first oxygenation step in the enzymic synthesis of nitric oxide (1995), J. Biol. Chem., 270, 1721-1728.
[Siddhanta 1996] Siddhanta, U.; Wu, C.; Abu-Soud, H.M.; Zhang, J.; Ghosh, D.K.; Stuehr, D.J. Heme iron reduction and catalysis by a nitric oxide synthase heterodimer containing one reductase and two oxygenase domains (1996), J. Biol. Chem., 271, 7309-7312.
[Rusche 1998] Rusche, K.M.; Spiering, M.M.; Marletta, M.A. Reactions catalyzed by tetrahydrobiopterin-free nitric oxide synthase (1998), Biochemistry, 37, 15503-15512.
[Baek 1993] Baek, K.J.; Thiel, B.A.; Lucas, S.; Stuehr, D.J. Macrophage nitric oxide synthase subunits. Purification, characterization, and role of prosthetic groups and substrate in regulating their association into a dimeric enzyme (1993), J. Biol. Chem., 268, 21120-21129.
[Ghosh 1995] Ghosh, D.K.; Stuehr, D.J. Macrophage NO synthase: characterization of isolated oxygenase and reductase domains reveals a head-to-head subunit interaction (1995), Biochemistry, 34, 801-807.
[Wever 1997] Wever, R.M.F.; Van Dam, T.; Van Rijn, H.J.M.; De Groot, F.; Rabelink, T.J. Tetrahydrobiopterin regulates superoxide and nitric oxide generation by recombinant endothelial nitric oxide synthase (1997), Biochem. Biophys. Res. Commun., 237, 340-344.
[Demady 2001] Demady, D.R.; Jianmongkol, S.; Vuletich, J.L.; Bender, A.T.; Osawa, Y. Agmatine enhances the NADPH oxidase activity of neuronal NO synthase and leads to oxidative inactivation of the enzyme (2001), Mol. Pharmacol., 59, 24-29.
[Richards 1996] Richards, M.K.; Clague, M.J.; Marletta, M.A. Characterization of C415 mutants of neuronal nitric oxide synthase (1996), Biochemistry, 35, 7772-7780.
[Gerber 1997] Gerber, N.C.; Nishida, C.R.; de Montellano, P.R.O. Characterization of human liver inducible nitric oxide synthase expressed in Escherichia coli (1997), Arch. Biochem. Biophys., 343, 249-253.
[Abu-Soud 1995] Abu-Soud, H.M.; Loftus, M.; Stuehr, D.J. Subunit dissociation and unfolding of macrophage NO synthase: relationship between enzyme structure, prosthetic group binding, and catalytic function (1995), Biochemistry, 34, 11167-11175.
[Presta 1997] Presta, A.; Liu, J.; Sessa, W.C.; Stuehr, D.J. Substrate binding and calmodulin binding to endothelial nitric oxide synthase coregulate its enzymic activity (1997), Nitric Oxide, 1, 74-87.
[Hernandez-Campos 2003] Hernandez-Campos, M.E.; Campos-Rodriguez, R.; Tsutsumi, V.; Shibayama, M.; Garcia-Latorre, E.; Castillo-Henkel, C.; Valencia-Hernandez, I. Nitric oxide synthase in Entamoeba histolytica: its effect on rat aortic rings (2003), Exp. Parasitol., 104, 87-95.
[Bodnarova 2005] Bodnarova, M.; Martasek, P.; Moroz, L.L. Calcium/calmodulin-dependent nitric oxide synthase activity in the CNS of Aplysia californica: biochemical characterization and link to cGMP pathways (2005), J. Inorg. Biochem., 99, 922-928.
[Golser 2003] Golser, R.; Gorren, A.C.; Mayer, B.; Schmidt, K. Functional characterization of Glu298Asp mutant human endothelial nitric oxide synthase purified from a yeast expression system (2003), Nitric Oxide, 8, 7-14.
[Fedorov 2004] Fedorov, R.; Vasan, R.; Ghosh, D.K.; Schlichting, I. Structures of nitric oxide synthase isoforms complexed with the inhibitor AR-R17477 suggest a rational basis for specificity and inhibitor design (2004), Proc. Natl. Acad. Sci. USA, 101, 5892-5897.
[Er 1998] Er, H.; Turkoz, Y.; Ozerol, I.H.; Uzmez, E. Effect of nitric oxide synthase inhibition in experimental Pseudomonas keratitis in rabbits (1998), Eur. J. Ophthalmol., 8, 137-141.
[Calderon-Cortes 2006] Calderon-Cortes, E.; Clemente-Guerrero, M.; Sierra-Campos, E.; Cortes-Rojo, C.; Gaona-Zamudio, F.J.; Villalobos-Molina, R.; Saavedra-Molina, A. Functional characterization of brain mitochondrial nitric oxide synthase during hypertension and aging (2006), Amino Acids, 30, 73-80.
[Genestra 2006] Genestra, M.; Guedes-Silva, D.; Souza, W.J.; Cysne-Finkelstein, L.; Soares-Bezerra, R.J.; Monteiro, F.P.; Leon, L.L. Nitric oxide synthase (NOS) characterization in Leishmania amazonensis axenic amastigotes (2006), Arch. Med. Res., 37, 328-333.
[Midha 2005] Midha, S.; Mishra, R.; Aziz, M.A.; Sharma, M.; Mishra, A.; Khandelwal, P.; Bhatnagar, R. Cloning, expression, and characterization of recombinant nitric oxide synthase-like protein from Bacillus anthracis (2005), Biochem. Biophys. Res. Commun., 336, 346-356.
[Xia 2006] Xia, Y.; Berlowitz, C.O.; Zweier, J.L. PIN inhibits nitric oxide and superoxide production from purified neuronal nitric oxide synthase (2006), Biochim. Biophys. Acta, 1760, 1445-1449.
[Fish 2006] Fish, J.E.; Marsden, P.A. Endothelial nitric oxide synthase: insight into cell-specific gene regulation in the vascular endothelium (2006), Cell. Mol. Life Sci., 63, 144-162.
[Zemojtel 2006] Zemojtel, T.; Kolanczyk, M.; Kossler, N.; Stricker, S.; Lurz, R.; Mikula, I.; Duchniewicz, M.; Schuelke, M.; Ghafourifar, P.; Martasek, P.; Vingron, M.; Mundlos, S. Mammalian mitochondrial nitric oxide synthase: characterization of a novel candidate (2006), FEBS Lett., 580(2), 455-462.
[Lemaire 2006] Lemaire, J.F.; McPherson, P.S. Binding of Vac14 to neuronal nitric oxide synthase: characterisation of a new internal PDZ-recognition motif (2006), FEBS Lett., 580, 6948-6954.
[Fish 2005] Fish, J.E.; Matouk, C.C.; Rachlis, A.; Lin, S.; Tai, S.C.; DAbreo, C.; Marsden, P.A. The expression of endothelial nitric-oxide synthase is controlled by a cell-specific histone code (2005), J. Biol. Chem., 280, 24824-24838.
[Ishii 2006] Ishii, H.; Shibuya, K.; Ohta, Y.; Mukai, H.; Uchino, S.; Takata, N.; Rose, J.A.; Kawato, S. Enhancement of nitric oxide production by association of nitric oxide synthase with N-methyl-D-aspartate receptors via postsynaptic density 95 in genetically engineered Chinese hamster ovary cells: real-time fluorescence imaging using nitric oxide sensiti (2006), J. Neurochem., 96, 1531-1539.
[Karmohapatra 2007] Karmohapatra, S.K.; Chakraborty, K.; Kahn, N.N.; Sinha, A.K. The role of nitric oxide in aspirin induced thrombolysis in vitro and the purification of aspirin activated nitric oxide synthase from human blood platelets (2007), Am. J. Hematol., 82, 986-995.
[Chartier 2007a] Chartier, F.J.; Couture, M. Interactions between substrates and the haem-bound nitric oxide of ferric and ferrous bacterial nitric oxide synthases (2007), Biochem. J., 401, 235-245.
[Ray 2007a] Ray, S.S.; Tejero, J.; Wang, Z.Q.; Dutta, T.; Bhattacharjee, A.; Regulski, M.; Tully, T.; Ghosh, S.; Stuehr, D.J. Oxygenase domain of Drosophila melanogaster nitric oxide synthase: unique kinetic parameters enable a more efficient NO release (2007), Biochemistry, 46, 11857-11864.
[Ray 2007b] Ray, S.S.; Sengupta, R.; Tiso, M.; Haque, M.M.; Sahoo, R.; Konas, D.W.; Aulak, K.; Regulski, M.; Tully, T.; Stuehr, D.J.; Ghosh, S. Reductase domain of Drosophila melanogaster nitric-oxide synthase: redox transformations, regulation, and similarity to mammalian homologues (2007), Biochemistry, 46, 11865-11873.
[Tiso 2007] Tiso, M.; Tejero, J.; Panda, K.; Aulak, K.S.; Stuehr, D.J. Versatile regulation of neuronal nitric oxide synthase by specific regions of its C-terminal tail (2007), Biochemistry, 46, 14418-14428.
[Tirapelli 2008] Tirapelli, C.R.; Fukada, S.Y.; Yogi, A.; Chignalia, A.Z.; Tostes, R.C.; Bonaventura, D.; Lanchote, V.L.; Cunha, F.Q.; de Oliveira, A.M. Gender-specific vascular effects elicited by chronic ethanol consumption in rats: a role for inducible nitric oxide synthase (2008), Br. J. Pharmacol., 153, 468-479.
[Langnaese 2007] Langnaese, K.; Richter, K.; Smalla, K.H.; Krauss, M.; Thomas, U.; Wolf, G.; Laube, G. Splice-isoform specific immunolocalization of neuronal nitric oxide synthase in mouse and rat brain reveals that the PDZ-complex-building nNOSalpha beta-finger is largely exposed to antibodies (2007), Dev. Neurobiol., 67, 422-437.
[Li 2007] Li, D.; Kabir, M.; Stuehr, D.J.; Rousseau, D.L.; Yeh, S.R. Substrate- and isoform-specific dioxygen complexes of nitric oxide synthase (2007), J. Am. Chem. Soc., 129, 6943-6951.
[Wang 2007a] Wang, W.S.; Hung, S.W.; Lin, Y.H.; Tu, C.Y.; Wong, M.L.; Chiou, S.H.; Shieh, M.T. Purification and localization of nitric oxide synthases from hybrid tilapia (Nile tilapia x Mozambique tilapia) (2007), J. Aquat. Anim. Health, 19, 168-178.
[Marechal 2007] Marechal, A.; Mattioli, T.A.; Stuehr, D.J.; Santolini, J. Activation of peroxynitrite by inducible nitric-oxide synthase: a direct source of nitrative stress (2007), J. Biol. Chem., 282, 14101-14112.
[Wang 2007b] Wang, Z.; Lawson, R.J.; Buddha, M.R.; Wei, C.; Crane, B.R.; Munro, A.W.; Stuehr, D.J. Bacterial flavodoxins support nitric oxide production by Bacillus subtilis nitric-oxide synthase (2007), J. Biol. Chem., 282, 2196-2202.
[Gao 2007] Gao, Y.T.; Roman, L.J.; Martasek, P.; Panda, S.P.; Ishimura, Y.; Masters, B.S. Oxygen metabolism by endothelial nitric-oxide synthase (2007), J. Biol. Chem., 282, 28557-28565.
[Wei 2008] Wei, C.C.; Wang, Z.Q.; Tejero, J.; Yang, Y.P.; Hemann, C.; Hille, R.; Stuehr, D.J. Catalytic reduction of a tetrahydrobiopterin radical within nitric-oxide synthase (2008), J. Biol. Chem., 283, 11734-11742.
[Gusarov 2008] Gusarov, I.; Starodubtseva, M.; Wang, Z.Q.; McQuade, L.; Lippard, S.J.; Stuehr, D.J.; Nudler, E. Bacterial nitric-oxide synthases operate without a dedicated redox partner (2008), J. Biol. Chem., 283, 13140-13147.
[Widdison 2007] Widdison, S.; Ashley, G.R.; Howard, C.J.; Coffey, T.J. Characterisation of bovine inducible nitric oxide synthase (2007), Vet. Immunol. Immunopathol., 117, 302-309.
[Kim 2008] Kim, J.; Park, H.; Myung-Hyun, J.; Han, S.H.; Chung, H.; Lee, J.S.; Park, J.S.; Yoon, M.Y. The effects of anthrax lethal factor on the macrophage proteome: potential activity on nitric oxide synthases (2008), Arch. Biochem. Biophys., 472, 58-64.
[Tran 2008] Tran, Q.K.; Leonard, J.; Black, D.J.; Persechini, A. Phosphorylation within an autoinhibitory domain in endothelial nitric oxide synthase reduces the Ca2+ concentrations required for calmodulin to bind and activate the enzyme (2008), Biochemistry, 47, 7557-7566.
[Sabat 2009] Sabat, J.; Stuehr, D.J.; Yeh, S.R.; Rousseau, D.L. Characterization of the proximal ligand in the P420 form of inducible nitric oxide synthase (2009), J. Am. Chem. Soc., 131, 12186-12192.
[Li 2008] Li, H.; Das, A.; Sibhatu, H.; Jamal, J.; Sligar, S.G.; Poulos, T.L. Exploring the electron transfer properties of neuronal nitric-oxide synthase by reversal of the FMN redox potential (2008), J. Biol. Chem., 283, 34762-34772.
[Igarashi 2009] Igarashi, J.; Li, H.; Jamal, J.; Ji, H.; Fang, J.; Lawton, G.R.; Silverman, R.B.; Poulos, T.L. Crystal structures of constitutive nitric oxide synthases in complex with de novo designed inhibitors (2009), J. Med. Chem., 52, 2060-2066.
[Aquilano 2008] Aquilano, K.; Baldelli, S.; Rotilio, G.; Ciriolo, M.R. Role of nitric oxide synthases in Parkinsons disease: a review on the antioxidant and anti-inflammatory activity of polyphenols (2008), Neurochem. Res., 33, 2416-2426.
[Elyaderani 2012] Elyaderani, M.; Askar, A.; Rostami, M.; Aberomand, M.; Kheirollah, A. In vitro kinetic study of purified nitric oxide synthase from sheep kidney (2012), Biochem. Cell. Arch., 12, 169-174.
[Watanabe 2011] Watanabe, M.; Itoh, K. Characterization of a novel posttranslational modification in neuronal nitric oxide synthase by small ubiquitin-related modifier-1 (2011), Biochim. Biophys. Acta, 1814, 900-907.
[Sobolewska-Stawiarz 2014] Sobolewska-Stawiarz, A.; Leferink, N.G.; Fisher, K.; Heyes, D.J.; Hay, S.; Rigby, S.E.; Scrutton, N.S. Energy landscapes and catalysis in nitric-oxide synthase (2014), J. Biol. Chem., 289, 11725-11738 .
[Yokom 2014] Yokom, A.L.; Morishima, Y.; Lau, M.; Su, M.; Glukhova, A.; Osawa, Y.; Southworth, D.R. Architecture of the nitric-oxide synthase holoenzyme reveals large conformational changes and a calmodulin-driven release of the FMN domain (2014), J. Biol. Chem., 289, 16855-16865 .
[Dai 2017] Dai, Y.; Haque, M.M.; Stuehr, D.J. Restricting the conformational freedom of the neuronal nitric-oxide synthase flavoprotein domain reveals impact on electron transfer and catalysis (2017), J. Biol. Chem., 292, 6753-6764 .
[Chen 2017] Chen, Y.; Jiang, B.; Zhuang, Y.; Peng, H.; Chen, W. Differential effects of heat shock protein 90 and serine 1179 phosphorylation on endothelial nitric oxide synthase activity and on its cofactors (2017), PLoS ONE, 12, e0179978 .
[Yan 2020] Yan, J.; Shang, F.F.; He, A.; Hu, S.; Luo, S.; Xia, Y. N-Glycosylation at Asn695 might suppress inducible nitric oxide synthase activity by disturbing electron transfer (2020), Acta Biochim. Biophys. Sin., 52, 1360-1372 .
[Hristov 2019] Hristov, M.; Landzhov, B.; Yakimova, K. Increased NADPH-diaphorase reactivity in the hypothalamic paraventricular nucleus and tanycytes following systemic administration of leptin in rats (2019), Acta Histochem., 121, 690-694 .
[Yan 2021] Yan, T.; Kong, Y.; Fan, W.; Kang, J.; Chen, H.; He, H.; Huang, F. Expression of nitric oxide synthases in rat odontoblasts and the role of nitric oxide in odontoblastic differentiation of rat dental papilla cells (2021), Dev. Growth Differ., 63, 354-371 .